EC 3.4.23.39: plasmepsin II

Reaction catalysed:
- Hydrolysis of the bonds linking certain hydrophobic residues in hemoglobin or globin. Also cleaves small molecules substrates such as Ala-Leu-Glu-Arg-Thr-Phe-|-Phe(NO2)-Ser-Phe-Pro-Thr
Other names: aspartic hemoglobinase II; PfAPD
Comments:
- Inhibited by pepstatin.
- Belongs to peptidase family A1.
Class: Hydrolases (EC 3.-.-.-) > Acting on peptide bonds (peptidases) (EC 3.4.-.-) > Aspartic endopeptidases (EC 3.4.23.-)

Swiss-Prot proteins (6 in 2 organisms):
- Plasmodium falciparum (isolate 3D7): PMII (Q8I6V3), PMIII (Q8IM15), PMIV (Q8IM16)
- Plasmodium falciparum (isolate HB3): PMII (P46925), PMIII (Q9Y006), PMIV (Q17SB3)
